MNXR203843: reaction in the MetaNetX namespace

Reaction: 2 reduced [adrenodoxin] (MNXM1091352) + androst-4-ene-3,17-dione (MNXM730402) + O2 (MNXM735438) = 2 oxidized [adrenodoxin] (MNXM1091353) + 11beta-hydroxyandrost-4-ene-3,17-dione (MNXM2593) + H2O (WATER)
Not balanced or not checked.
Compounds:
- reduced [adrenodoxin] (MNXM1091352; rheaG:9998)
- androst-4-ene-3,17-dione (MNXM730402; chebi:16422), C19H26O2, charge 0, SMILES C[C@]12CCC(=O)C=C1CC[C@@H]1[C@@H]2CC[C@]2(C)C(=O)CC[C@@H]12
- O2 (MNXM735438; chebi:15379), O2, charge 0, SMILES O=O
- oxidized [adrenodoxin] (MNXM1091353; rheaG:9999)
- 11beta-hydroxyandrost-4-ene-3,17-dione (MNXM2593; chebi:27967), C19H26O3, charge 0, SMILES C[C@]12CCC(=O)C=C1CC[C@@H]1[C@@H]2[C@@H](O)C[C@]2(C)C(=O)CC[C@@H]12
- H2O (WATER; mnx:WATER), H2O, charge 0, SMILES [H]O[H]

The same reaction in each source database:
- Rhea 84071: androst-4-ene-3,17-dione + 2 reduced [adrenodoxin] + O2 + 2 H(+) = 11beta-hydroxyandrost-4-ene-3,17-dione + 2 oxidized [adrenodoxin] + H2O
